Curated chemical-gene interactions, Comparative Toxicogenomics Database
Organism: Homo sapiens

The compound results in decreased activity of protein:
- TYMS (PMID 15043163)

Effects on cell and tissue processes:
- the compound results in increased apoptotic process, in HT29 Cells (PMID 15043163)
- the compound results in decreased cell cycle, in HT29 Cells (PMID 15043163)
- the compound results in decreased cell population proliferation (PMID 12118325)

Compound: FdUMP(10) (MeSH C435305)
